Organism: Limosilactobacillus reuteri (strain DSM 20016) (Lactobacillus reuteri)

Sub-pathway: isopentenyl diphosphate from 1-deoxy-D-xylulose 5-phosphate
Step 3 of 6: 4-diphosphocytidyl-2-C-methyl-D-erythritol kinase, gene ispE (Lreu_0215), UniProt A5VI11, EC 2.7.1.148
  4-CDP-2-C-methyl-D-erythritol + ATP = 4-CDP-2-C-methyl-D-erythritol 2-phosphate + ADP + H(+) [RHEA:18437]
  Function: Catalyzes the phosphorylation of the position 2 hydroxy group of 4-diphosphocytidyl-2C-methyl-D-erythritol.
  Evidence for the pathway: by sequence model

Pathway: isopentenyl diphosphate biosynthesis via DXP pathway (isoprenoid biosynthesis) in Limosilactobacillus reuteri (strain DSM 20016) (Lactobacillus reuteri).
